MNXR174790: monosaccharide-transporting ATPase

Reaction: H(+) (MNXM1) [side 1] + N-acetyl-beta-D-glucosamine (MNXM2138) [side 1] + ADP (MNXM40333) [side 1] + phosphate (MNXM9) [side 1] = N-acetyl-beta-D-glucosamine (MNXM2138) [side 2] + ATP (MNXM3) [side 1] + H2O (WATER) [side 1]
Mass and charge balanced. Transport between compartments.
Compounds:
- H(+) (MNXM1; mnx:PROTON), H, charge 1, SMILES [H+]
- N-acetyl-beta-D-glucosamine (MNXM2138; chebi:28009), C8H15NO6, charge 0, SMILES CC(=O)N[C@@H]1[C@@H](O)[C@H](O)[C@@H](CO)O[C@H]1O
- ADP (MNXM40333; chebi:456216), C10H12N5O10P2, charge -3, SMILES NC1=NC=NC2=C1N=CN2[C@@H]1O[C@H](COP(=O)([O-])OP(=O)([O-])[O-])[C@@H](O)[C@H]1O
- phosphate (MNXM9; chebi:43474), HO4P, charge -2, SMILES [H]OP(=O)([O-])[O-]
- ATP (MNXM3; chebi:30616), C10H12N5O13P3, charge -4, SMILES NC1=NC=NC2=C1N=CN2[C@@H]1O[C@H](COP(=O)([O-])OP(=O)([O-])OP(=O)([O-])[O-])[C@@H](O)[C@H]1O
- H2O (WATER; mnx:WATER), H2O, charge 0, SMILES [H]O[H]
EC numbers: 3.6.3.17 (Transferred entry: 7.5.2.8)

The same reaction in each source database:
- ModelSEED rxn18470 (monosaccharide-transporting ATPase; 3.6.3.17-RXN.ce.metaexp.N-ACETYL-D-GLUCOSAMINE_N-ACETYL-D-GLUCOSAMINE; ATP phosphohydrolase (monosaccharide-importing)): H2O [inside] + ATP [inside] + N-Acetyl-beta-D-glucosamine [outside] = ADP [inside] + Phosphate [inside] + H+ [inside] + N-Acetyl-beta-D-glucosamine [inside]
